An enzyme

## Reaction
* L-glutamate + O2 + H2O = 2-oxoglutarate + NH3 + H2O2

## Reactions in KEGG
* alpha-Amino acid + H2O + Oxygen <=> 2-Oxo acid + Ammonia + Hydrogen peroxide (R06124)
* L-Glutamate + Oxygen + H2O <=> 2-Oxoglutarate + Ammonia + Hydrogen peroxide (R00250)

## Substrates
* L-glutamate; O2; H2O

## Products
* 2-oxoglutarate; NH3; H2O2

Name of this enzyme: L-glutamate oxidase
EC 1.4.3.11
Class: Oxidoreductases > Acting on the CH-NH2 group of donors > With oxygen as acceptor
Systematic name: L-glutamate:oxygen oxidoreductase (deaminating)
Also called: glutamate (acceptor) dehydrogenase; glutamate oxidase; glutamic acid oxidase; glutamic dehydrogenase (acceptor); L-glutamic acid oxidase

## Comment
* A flavoprotein (FAD).The enzyme from Azotobacter previously listed under this number, which did not produce H2O2, was a crude cell-free extract that probably contained catalase.

## Orthologs
* L-glutamate oxidase (lgoX, K29126)

## History
* EC 1.4.3.11 created 1976, modified 1989

## References
* Kusakabe H et al. Purification and properties of a new enzyme, L-glutamate oxidase, from Streptomyces sp X-119-6 grown on wheat bran. Agric Biol Chem 47:1323-1328 (1983)
